Transport reactions in Lactococcus cremoris subsp. cremoris NZ9000 (part 2 of 2)
Subsystem of Koduru2022 - Lactococcus lactis subsp. cremoris NZ9000 (BioModels MODEL2210190009), a genome-scale metabolic model of Lactococcus cremoris subsp. cremoris NZ9000. It holds 144 reactions and 105 genes.

73. L methionine transport in via proton symport (METt6)
   H [extracellular] + L_Methionine [extracellular] => H [cytoplasm] + L_Methionine [cytoplasm]

74. mannitol transport via PEPPyr PTS (MNLpts), EC 2.7.1.69
   D_Mannitol [extracellular] + Phosphoenolpyruvate [cytoplasm] => D Mannitol 1 phosphate [cytoplasm] + Pyruvate [cytoplasm]
   Genes: COBRAProtein378 [LLNZ_RS00140] and COBRAProtein379 [LLNZ_RS00150] and COBRAProtein14 [LLNZ_RS00670] and COBRAProtein15 [LLNZ_RS00675]

75. Nicotinic acid uptake (NACUP)
   Nicotinate [extracellular] => Nicotinate [cytoplasm]

76. ammonia transport via diffusion (NH4t)
   Ammonium [extracellular] <=> Ammonium [cytoplasm]
   Genes: COBRAProtein390 [LLNZ_RS04660]

77. O2 transport in via diffusion (O2tr)
   O2 [extracellular] <=> O2 [cytoplasm]

78. Orotic acid transport inout via proton symporter (OROt6)
   H [extracellular] + Orotate [extracellular] <=> H [cytoplasm] + Orotate [cytoplasm]

79. para aminobenzoic acid transport (PABAt)
   4_Aminobenzoate [extracellular] <=> 4_Aminobenzoate [cytoplasm]

80. phenylacetaldehyde transport (PACALDt)
   Phenylacetaldehyde [cytoplasm] <=> Phenylacetaldehyde [extracellular]

81. phenylethylalcohol transport (PEAt)
   Phenylethyl_alcohol [cytoplasm] <=> Phenylethyl_alcohol [extracellular]

82. L phenylalanine transport inout via proton symport (PHEt6)
   H [extracellular] + L_Phenylalanine [extracellular] <=> H [cytoplasm] + L_Phenylalanine [cytoplasm]

83. phosphate transport via ABC system (PIabc), EC 3.6.3.27
   ATP [cytoplasm] + H2O [cytoplasm] + Phosphate [extracellular] => ADP [cytoplasm] + H [cytoplasm] + 2 Phosphate [cytoplasm]
   Genes: COBRAProtein452 [LLNZ_RS09470] and COBRAProtein453 [LLNZ_RS09475] and COBRAProtein454 [LLNZ_RS09480] and COBRAProtein455 [LLNZ_RS09485] and COBRAProtein456 [LLNZ_RS09490] and COBRAProtein457 [LLNZ_RS09495]

84. Pantothenate reversible transport via proton symport (PNTOt2)
   H [extracellular] + (R)-Pantothenate [extracellular] <=> H [cytoplasm] + (R)-Pantothenate [cytoplasm]
   Genes: COBRAProtein460 [LLNZ_RS02845]

85. diphosphate transport in via ABC system (PPIabc)
   ATP [cytoplasm] + H2O [cytoplasm] + Diphosphate [extracellular] => ADP [cytoplasm] + H [cytoplasm] + Phosphate [cytoplasm] + Diphosphate [cytoplasm]
   Genes: COBRAProtein452 [LLNZ_RS09470] and COBRAProtein453 [LLNZ_RS09475] and COBRAProtein454 [LLNZ_RS09480] and COBRAProtein455 [LLNZ_RS09485] and COBRAProtein456 [LLNZ_RS09490] and COBRAProtein457 [LLNZ_RS09495]

86. putrescine transport via ABC system (PTRCabc), EC 3.6.3.31
   ATP [cytoplasm] + H2O [cytoplasm] + Putrescine [extracellular] => ADP [cytoplasm] + H [cytoplasm] + Phosphate [cytoplasm] + Putrescine [cytoplasm]
   Genes: COBRAProtein495 [LLNZ_RS06735] and COBRAProtein494 [LLNZ_RS06730] and COBRAProtein493 [LLNZ_RS06725] and COBRAProtein492 [LLNZ_RS06720]

87. riboflavin transport in via proton symport (RIBFLVt2)
   H [extracellular] + Riboflavin [extracellular] => H [cytoplasm] + Riboflavin [cytoplasm]
   Genes: COBRAProtein502 [LLNZ_RS06055]

88. D ribose transport via ABC system (RIBabc), EC 3.6.3.17
   ATP [cytoplasm] + H2O [cytoplasm] + D_Ribose [extracellular] => ADP [cytoplasm] + H [cytoplasm] + Phosphate [cytoplasm] + D-Ribose [cytoplasm]
   Genes: COBRAProtein503 [LLNZ_RS04075] and COBRAProtein504 [LLNZ_RS04080] and COBRAProtein505 [LLNZ_RS04085]

89. ribose transport in via proton symporter (RIBt2)
   H [extracellular] + D_Ribose [extracellular] => H [cytoplasm] + D-Ribose [cytoplasm]

90. D sorbitol transport via PEPPyr PTS (SBTpts), EC 2.7.1.69
   Phosphoenolpyruvate [cytoplasm] + D-Sorbitol [extracellular] => Pyruvate [cytoplasm] + D Sorbitol 6 phosphate [cytoplasm]
   Genes: COBRAProtein14 [LLNZ_RS00670] and COBRAProtein15 [LLNZ_RS00675]

91. D serine transport inout via proton symport (SER_Dt6)
   H [extracellular] + D-Serine [extracellular] <=> H [cytoplasm] + D-Serine [cytoplasm]
   Genes: COBRAProtein69 [LLNZ_RS01935] or COBRAProtein70 [LLNZ_RS01940]

92. L serine transport inout via proton symport (SERt6)
   H [extracellular] + L_Serine [extracellular] <=> H [cytoplasm] + L_Serine [cytoplasm]

93. sulfate transport in via proton symport (SO4t2)
   H [extracellular] + Sulfate [extracellular] => H [cytoplasm] + Sulfate [cytoplasm]
   Genes: COBRAProtein523 [LLNZ_RS00350]

94. spermidine transport via ABC system (SPMDabc), EC 3.6.3.31
   ATP [cytoplasm] + H2O [cytoplasm] + Spermidine [extracellular] => ADP [cytoplasm] + H [cytoplasm] + Phosphate [cytoplasm] + Spermidine [cytoplasm]
   Genes: COBRAProtein495 [LLNZ_RS06735] and COBRAProtein494 [LLNZ_RS06730] and COBRAProtein493 [LLNZ_RS06725] and COBRAProtein492 [LLNZ_RS06720]

95. succinate transporter inout via proton symport (SUCCt6)
   H [extracellular] + Succinate [extracellular] <=> H [cytoplasm] + Succinate [cytoplasm]

96. sucrose transport via PEPPyr PTS (SUCpts), EC 2.7.1.69
   Phosphoenolpyruvate [cytoplasm] + Sucrose [extracellular] => Pyruvate [cytoplasm] + Sucrose 6 phosphate [cytoplasm]
   Genes: (COBRAProtein14 [LLNZ_RS00670] and COBRAProtein15 [LLNZ_RS00675]) or (COBRAProtein529 [LLNZ_RS07200] and COBRAProtein14 [LLNZ_RS00670] and COBRAProtein15 [LLNZ_RS00675])

97. thymidine transport in via proton symport (THMDt2)
   H [extracellular] + Thymidine [extracellular] => H [cytoplasm] + Thymidine [cytoplasm]

98. thiamine transport via ABC system (THMabc)
   ATP [cytoplasm] + H2O [cytoplasm] + Thiamin [extracellular] => ADP [cytoplasm] + H [cytoplasm] + Phosphate [cytoplasm] + Thiamin [cytoplasm]
   Genes: COBRAProtein533 [LLNZ_RS01735]

99. L threonine transport inout via proton symporter (THRt6)
   H [extracellular] + L_Threonine [extracellular] <=> H [cytoplasm] + L_Threonine [cytoplasm]

100. trehalose transport via PEPPyr PTS (TREpts), EC 2.7.1.69
   Phosphoenolpyruvate [cytoplasm] + Trehalose [extracellular] => Pyruvate [cytoplasm] + alpha alpha Trehalose 6 phosphate [cytoplasm]
   Genes: COBRAProtein545 [LLNZ_RS02315] and COBRAProtein14 [LLNZ_RS00670] and COBRAProtein15 [LLNZ_RS00675]

101. L tryptophan transport inout via proton symport (TRPt6)
   H [extracellular] + L_Tryptophan [extracellular] <=> H [cytoplasm] + L_Tryptophan [cytoplasm]

102. L tyrosine transport inout via proton symport (TYRt6)
   H [extracellular] + L_Tyrosine [extracellular] <=> H [cytoplasm] + L_Tyrosine [cytoplasm]

103. uracil transport in via proton symport (URAt2)
   H [extracellular] + Uracil [extracellular] => H [cytoplasm] + Uracil [cytoplasm]
   Genes: COBRAProtein573 [LLNZ_RS04570]

104. L valine transport inout via proton symport (VALt6)
   H [extracellular] + L_Valine [extracellular] <=> H [cytoplasm] + L_Valine [cytoplasm]
   Genes: COBRAProtein333 [LLNZ_RS03400] or COBRAProtein334 [LLNZ_RS04520]

105. xanthine transport in via proton symport (XANt2)
   H [extracellular] + Xanthine [extracellular] => H [cytoplasm] + Xanthine [cytoplasm]
   Genes: COBRAProtein576 [LLNZ_RS06820]

106. zinc transport in via ABC system (ZN2abc2)
   ATP [cytoplasm] + H2O [cytoplasm] + Zinc [extracellular] => ADP [cytoplasm] + H [cytoplasm] + Phosphate [cytoplasm] + Zinc [cytoplasm]
   Genes: COBRAProtein579 [LLNZ_RS12010] and COBRAProtein580 [LLNZ_RS12015] and COBRAProtein581 [LLNZ_RS12020]

107. Galactose proton symporter (GALt4)
   D_Galactose [extracellular] + H [extracellular] => D_Galactose [cytoplasm] + H [cytoplasm]

108. melibiose transport in via symport (MELIBt2)
   H [extracellular] + Melibiose [extracellular] => H [cytoplasm] + Melibiose [cytoplasm]
   Genes: COBRAProtein251 [LLNZ_RS11205]

109. Galactosylinositol transport (1DGALIt2)
   1 alpha D Galactosyl myo inositol [extracellular] + H [extracellular] => 1 alpha D Galactosyl myo inositol [cytoplasm] + H [cytoplasm]
   Genes: COBRAProtein251 [LLNZ_RS11205]

110. vitamin C permease (ASCBt2)
   L-Ascorbate [extracellular] + H [extracellular] => L-Ascorbate [cytoplasm] + H [cytoplasm]
   Genes: COBRAProtein302 [LLNZ_RS09555]

111. Biotin transporter (BTNt2)
   Biotin [extracellular] + H [extracellular] => Biotin [cytoplasm] + H [cytoplasm]
   Genes: COBRAProtein627 [LLNZ_RS09805]

112. Cobalt transport via ABC system (Coabc)
   CO2 [extracellular] + ATP [cytoplasm] + H2O [cytoplasm] => CO2 [cytoplasm] + ADP [cytoplasm] + H [cytoplasm] + Phosphate [cytoplasm]
   Genes: (COBRAProtein632 [LLNZ_RS01780] and COBRAProtein633 [LLNZ_RS01785] and COBRAProtein631 [LLNZ_RS01505] and COBRAProtein630 [LLNZ_RS01500] and COBRAProtein629 [LLNZ_RS01495]) or (COBRAProtein637 [LLNZ_RS12750] and COBRAProtein635 [LLNZ_RS05530] and COBRAProtein636 [LLNZ_RS08515]) or COBRAProtein634 [LLNZ_RS04550]

113. Co cation transporter (Cot)
   CO2 [extracellular] => CO2 [cytoplasm]
   Genes: COBRAProtein638 [LLNZ_RS01675] or COBRAProtein639 [LLNZ_RS05180]

114. Exopolysaccharide export (DEXTt)
   dextran [cytoplasm] => dextran [extracellular]
   Genes: COBRAProtein643 [LLNZ_RS09940] or COBRAProtein642 [LLNZ_RS01185]

115. Epimelibiose transport (EPMt2)
   Epimelibiose [extracellular] + H [extracellular] => Epimelibiose [cytoplasm] + H [cytoplasm]
   Genes: COBRAProtein251 [LLNZ_RS11205]

116. D-fructose transport via PEP:Pyr PTS (f6p generating) (FRUpts2), EC 2.7.1.69
   D_Fructose [extracellular] + Phosphoenolpyruvate [cytoplasm] => D Fructose 6 phosphate [cytoplasm] + Pyruvate [cytoplasm]
   Genes: COBRAProtein232 [LLNZ_RS03780] and COBRAProtein15 [LLNZ_RS00675]

117. Galactosylglycerol transport (GGLt2)
   Galactosylglycerol [extracellular] + H [extracellular] => Galactosylglycerol [cytoplasm] + H [cytoplasm]
   Genes: COBRAProtein251 [LLNZ_RS11205]

118. D-glucose permease (GLCt2)
   D-Glucose [extracellular] + H [extracellular] => D-Glucose [cytoplasm] + H [cytoplasm]
   Genes: COBRAProtein646 [LLNZ_RS12905]

119. glycerol uptake facilitator related permease (GLYCt2)
   Glycerol [extracellular] + H [extracellular] => Glycerol [cytoplasm] + H [cytoplasm]
   Genes: COBRAProtein284 [LLNZ_RS05585]

120. Kestose transport via PTS system (KESTOpts), EC 2.7.1.69
   Kestose (2 fru, 1 glc inulin-type fructo-oligosaccharide) [extracellular] + Phosphoenolpyruvate [cytoplasm] => Kestose 6 phosphate [cytoplasm] + Pyruvate [cytoplasm]
   Genes: (COBRAProtein14 [LLNZ_RS00670] and COBRAProtein15 [LLNZ_RS00675]) or (COBRAProtein529 [LLNZ_RS07200] and COBRAProtein14 [LLNZ_RS00670] and COBRAProtein15 [LLNZ_RS00675])

121. beta-fructofuranosidase(Kestose) (FFSD_2), EC 3.2.1.26
   H2O + Kestose 6 phosphate => D_Fructose + Sucrose 6 phosphate  (cytoplasm)
   Genes: COBRAProtein355 [LLNZ_RS03860]

122. lactose sodium symporter (LCTSt4)
   Lactose [extracellular] + Sodium [extracellular] => Lactose [cytoplasm] + Sodium [cytoplasm]
   Genes: COBRAProtein251 [LLNZ_RS11205]

123. manganese transport in via proton symport (MNt6)
   H [extracellular] + Mn2 [extracellular] => H [cytoplasm] + Mn2 [cytoplasm]
   Genes: COBRAProtein649 [LLNZ_RS07515]

124. Manganese transport via ABC system (Mnabc)
   Mn2 [extracellular] + ATP [cytoplasm] + H2O [cytoplasm] => Mn2 [cytoplasm] + ADP [cytoplasm] + H [cytoplasm] + Phosphate [cytoplasm]
   Genes: (COBRAProtein579 [LLNZ_RS12010] and COBRAProtein651 [LLNZ_RS05780] and COBRAProtein650 [LLNZ_RS05775] and COBRAProtein579 [LLNZ_RS12010]) or (COBRAProtein637 [LLNZ_RS12750] and COBRAProtein635 [LLNZ_RS05530] and COBRAProtein636 [LLNZ_RS08515])

125. Molybdenum transport via ABC system (Moabc)
   Molybdenum [extracellular] + ATP [cytoplasm] + H2O [cytoplasm] => Molybdenum [cytoplasm] + ADP [cytoplasm] + H [cytoplasm] + Phosphate [cytoplasm]
   Genes: COBRAProtein652 [LLNZ_RS06500] and COBRAProtein637 [LLNZ_RS12750] and COBRAProtein635 [LLNZ_RS05530] and COBRAProtein636 [LLNZ_RS08515]

126. Sodium/proton antiporter (NAt3)
   H [extracellular] + Sodium [cytoplasm] => H [cytoplasm] + Sodium [extracellular]
   Genes: COBRAProtein653 [LLNZ_RS02055]

127. ammonia permease (NH4t2)
   H [extracellular] + Ammonium [extracellular] => H [cytoplasm] + Ammonium [cytoplasm]
   Genes: COBRAProtein390 [LLNZ_RS04660]

128. Nitrate transporter (NO3t)
   Nitrate [extracellular] => Nitrate [cytoplasm]
   Genes: COBRAProtein227 [LLNZ_RS07795]

129. Nickel transport via ABC system (Niabc)
   Nickel [extracellular] + ATP [cytoplasm] + H2O [cytoplasm] => Nickel [cytoplasm] + ADP [cytoplasm] + H [cytoplasm] + Phosphate [cytoplasm]
   Genes: COBRAProtein654 [LLNZ_RS01895] and COBRAProtein637 [LLNZ_RS12750] and COBRAProtein635 [LLNZ_RS05530] and COBRAProtein636 [LLNZ_RS08515]

130. Stachyose transport (STYSEt2)
   H [extracellular] + Stachyose [extracellular] => H [cytoplasm] + Stachyose [cytoplasm]
   Genes: COBRAProtein251 [LLNZ_RS11205]

131. Na+/xyloside symporter related transporter (XYLSDt4)
   Sodium [extracellular] + xyloside [extracellular] => Sodium [cytoplasm] + xyloside [cytoplasm]
   Genes: COBRAProtein251 [LLNZ_RS11205]

132. Zn cation transporter (Znt)
   Zinc [extracellular] => Zinc [cytoplasm]
   Genes: COBRAProtein638 [LLNZ_RS01675]

133. xylose ABC transporter permease (XYLabc)
   ATP [cytoplasm] + H2O [cytoplasm] + D-Xylose [extracellular] => ADP [cytoplasm] + H [cytoplasm] + Phosphate [cytoplasm] + D-Xylose [cytoplasm]
   Genes: COBRAProtein505 [LLNZ_RS04085]

134. L-arabinoase extracellular transport (ARAB-Lt)
   Arabinose [extracellular] <=> L-Arabinose [cytoplasm]

135. N-acetylmuramate transport via PEP:Pyr PTS (ACMUMpts), EC 2.7.1.69
   N-Acetylmuramate [extracellular] + Phosphoenolpyruvate [cytoplasm] => N-Acetylmuramic acid 6-phosphate [cytoplasm] + Pyruvate [cytoplasm]
   Genes: (COBRAProtein14 [LLNZ_RS00670] and COBRAProtein15 [LLNZ_RS00675]) or (COBRAProtein14 [LLNZ_RS00670] and COBRAProtein15 [LLNZ_RS00675])

136. Starch transport via proton symport (STRCHt2)
   H [extracellular] + strch [extracellular] => H [cytoplasm] + strch [cytoplasm]

137. Raffinose transport in via symport (RAFFINt2)
   H [extracellular] + Raffinose [extracellular] => H [cytoplasm] + Raffinose [cytoplasm]
   Genes: COBRAProtein251 [LLNZ_RS11205]

138. Mannotriose transport in via symport (MANNTRIt2)
   H [extracellular] + manntri [extracellular] => H [cytoplasm] + Mannotriose (beta-1,4) [cytoplasm]
   Genes: COBRAProtein251 [LLNZ_RS11205]

139. citrate transport in via proton symport (CITt6)
   Citrate [extracellular] + H [extracellular] => Citrate [cytoplasm] + H [cytoplasm] Closed in the default model.

140. citrate transport out via proton antiport (CITt3)
   Citrate [cytoplasm] + H [extracellular] => Citrate [extracellular] + H [cytoplasm] Closed in the default model.

141. L proline transport via ABC system (PROabc)
   ATP [cytoplasm] + H2O [cytoplasm] + L_Proline [extracellular] => ADP [cytoplasm] + H [cytoplasm] + Phosphate [cytoplasm] + L_Proline [cytoplasm]
   Genes: COBRAProtein280 [LLNZ_RS05340] and COBRAProtein281 [LLNZ_RS05345]

142. L proline transport out via proton antiport (PROt6)
   H [extracellular] + L_Proline [cytoplasm] => H [cytoplasm] + L_Proline [extracellular]

143. Mg cation transporter (MGt)
   Magnesium [extracellular] => Magnesium [cytoplasm]
   Genes: COBRAProtein638 [LLNZ_RS01675] or COBRAProtein639 [LLNZ_RS05180]

144. Magnesium transport (MGt2)
   Magnesium [cytoplasm] <=> Magnesium [extracellular]
   Genes: COBRAProtein639 [LLNZ_RS05180]